Target: SH2D6
Organism: Homo sapiens
Identifier: Q7Z4S9
Protein name: SH2 domain-containing protein 6

Regulation collected from pathway and interaction resources:
- AR (Androgen receptor) regulates transcription of SH2D6 [HTRIdb; PMID 20610535]

Intercellular roles and location: intracellular